Organism: Roseiflexus sp. RS-1
Source: RegPrecise 3
Regulator type: Transcription factor
Regulation mode: repressor
Size: 2 genes in 1 operons
Method: comparative genomics reconstruction; positions are relative to the first gene's start codon

Regulated operons:
Operon acrB-hlyD
  Site: ATTTTACTGTATAGTAGTCT at -136 (score 6.6)
  acrB (RoseRS_4303): Probable multidrug efflux system from RND family, AcrB pore domain
  hlyD (RoseRS_4302): secretion protein HlyD family protein

Regulon: Caur_3401 regulon
Biological process: Multidrug resistance; Multidrug efflux
Regulator family: TetR
Regulator locus tag: RoseRS_4304
Regulog: Caur_3401 - Chloroflexia
